Organism: Pseudomonas aeruginosa PAO1
Location: Cytoplasmic
General function: response to stimulus, lipopolysaccharide biosynthetic process
Specific function: phosphotransferase activity, alcohol group as acceptor, transferase activity, transferring phosphorus-containing groups, ATP binding

Protein: InaA protein (inaA, PA4378)